ZDB-PUB-181116-2 tyro3 Drer
Organism: Danio rerio
Type: Gene Ontology causal activity model
Gene products: tyro3

Activities:
1. activity of tyro3 [mutant phenotype: PMID 30429374]
   is causally upstream of or within podocyte development [mutant phenotype: PMID 30429374]
2. activity of tyro3 [mutant phenotype: PMID 30429374]
   is causally upstream of or within glomerular filtration [mutant phenotype: PMID 30429374]